(+)-cis,trans-nepetalactol,[reduced NADPH---hemoprotein reductase]:oxygen oxidoreductase
KEGG reaction R12231

## Equation
cis-trans-Nepetalactol + [Reduced NADPH---hemoprotein reductase] + Oxygen <=> 7-Deoxyloganetic alcohol + [Oxidized NADPH---hemoprotein reductase] + H2O

## Compounds
- H2O (C00001, H2O)
- Oxygen (C00007, O2)
- [Reduced NADPH---hemoprotein reductase] (C03024)
- [Oxidized NADPH---hemoprotein reductase] (C03161)
- cis-trans-Nepetalactol (C09804, C10H16O2)
- 7-Deoxyloganetic alcohol (C22014, C10H16O3)

## Substrate-product pairs
- cis-trans-Nepetalactol / 7-Deoxyloganetic alcohol (RC00724)

## Pathways
- Monoterpenoid biosynthesis (map00902)
- Metabolic pathways (map01100)
- Biosynthesis of secondary metabolites (map01110)

## Enzymes
- nepetalactol monooxygenase (EC 1.14.14.161)

## Orthologs
- nepetalactol monooxygenase (CYP76A26, K20618)

## Comment
- the first step of three-step reaction (see R12230, R12231+R12253+R12182)
